Reaction: Chondroitin sulfate A (GalNAc4S-GlcA) proteoglycan [side 1] = Chondroitin sulfate A (GalNAc4S-GlcA) proteoglycan [side 2]
Mass and charge balanced. Transport between compartments.
Compounds:
- Chondroitin sulfate A (GalNAc4S-GlcA) proteoglycan (MNXM7169; biggM:cspg_a)

The same reaction in each source database:
- BiGG: Chondroitin sulfate A (GalNAc4S-GlcA) proteoglycan [extracellular] = Chondroitin sulfate A (GalNAc4S-GlcA) proteoglycan [Golgi]
- BiGG: Chondroitin sulfate A (GalNAc4S-GlcA) proteoglycan [lysosome] = Chondroitin sulfate A (GalNAc4S-GlcA) proteoglycan [extracellular]
- BiGG: Chondroitin sulfate A (GalNAc4S-GlcA) proteoglycan [model boundary] = Chondroitin sulfate A (GalNAc4S-GlcA) proteoglycan [extracellular]

Names: Chondroitin sulfate A transport, golgi to extracellular; Chondroitin sulfate A transport, extracellular to lysosome; Chondroitin sulfate A (GalNAc4S-GlcA) proteoglycan exchange

Source identifiers: BiGG CSPG_At, BiGG CSPG_Atly, BiGG EX_cspg_a_e
MetaNetX MNXR96930
